Text mining of the figure suggests these Homo sapiens genes: ARR3, ARRB1, ARRB2

Caption: Schematic of the Proposed Mechanism of ATHK1 Action in Seeds and Seedlings.After perception of water stress by ATHK1, a phosphorelay putatively involving ARR3/ARR4 and/or ARR8/ARR9 transmits a signal to increase the transcription of ABA biosynthetic genes, causing a rise in intracellular ABA levels. In vegetative tissues, increased ABA levels initiate the transcription of stress-responsive genes, including ATHK1 itself. An ATHK1-responsive ABA-independent pathway of stress-responsive gene expression also exists. In seeds, ATHK1-mediated increased ABA levels drive the synthesis of seed storage proteins and affect seed desiccation tolerance.
Paper: Analysis of the Arabidopsis Histidine Kinase ATHK1 Reveals a Connection between Vegetative Osmotic Stress Sensing and Seed Maturation. Dana J. Wohlbach, et al. Plant Cell. 2008 Apr;20(4):1101-1117. PMC2390728, F5
Pathway figure: Analysis of the Arabidopsis Histidine Kinase ATHK1 Reveals a Connection between Vegetative Osmotic Stress Sensing and Seed Maturation
